# 1,1-Dichloro-2,2-bis(4-chlorophenyl)ethylene + NADH + H+ + Oxygen <=> cis-3-[2,2-Dichloro-1-(4-chlorophenyl)vinyl]-6-chlorocyclohexa-3,5-diene-1,2-diol + NAD+
KEGG reaction R05475

Equation
1,1-Dichloro-2,2-bis(4-chlorophenyl)ethylene + NADH + H+ + Oxygen <=> cis-3-[2,2-Dichloro-1-(4-chlorophenyl)vinyl]-6-chlorocyclohexa-3,5-diene-1,2-diol + NAD+

Compounds
  NAD+ (C00003, C21H28N7O14P2)
  NADH (C00004, C21H29N7O14P2)
  Oxygen (C00007, O2)
  H+ (C00080, H)
  1,1-Dichloro-2,2-bis(4-chlorophenyl)ethylene (C04596, C14H8Cl4)
  cis-3-[2,2-Dichloro-1-(4-chlorophenyl)vinyl]-6-chlorocyclohexa-3,5-diene-1,2-diol (C21859, C14H10Cl4O2)

Substrate-product pairs
  1,1-Dichloro-2,2-bis(4-chlorophenyl)ethylene / cis-3-[2,2-Dichloro-1-(4-chlorophenyl)vinyl]-6-chlorocyclohexa-3,5-diene-1,2-diol (RC00267)

Pathways
  Dioxin degradation (map00621)
  Microbial metabolism in diverse environments (map01120)
  Degradation of aromatic compounds (map01220)

Enzymes
  (EC 1.14.12.-)

Orthologs
  biphenyl 2,3-dioxygenase subunit alpha (bphAa, bphA1, K08689)
  biphenyl 2,3-dioxygenase subunit beta (bphAb, bphA2, K15750)
  biphenyl 2,3-dioxygenase ferredoxin component (bphAc, bphA3, K18087)
  biphenyl 2,3-dioxygenase ferredoxin reductase component (bphAd, bphA4, K18088)

Comment
  DDE 2,3-dioxygenase
